# L-glutamate biosynthesis I (GLUTSYN-PWY)

Organism: Pseudomonas aeruginosa PAO1
Source: PAMDB

## Proteins
Glutamate synthase [NADPH] small chain (gltD, PA5035); Glutamate synthase [NADPH] large chain (gltB, PA5036)

## Metabolites
Hydrogen ion; NADPH; NADP+; alpha-Ketoglutarate; L-glutamate; L-Glutamine